Psychiatric Adverse Reactions to Anaplastic Lymphoma Kinase Inhibitors in Non-Small-Cell Lung Cancer: Analysis of Spontaneous Reports Submitted to the FDA Adverse Event Reporting System
Psychiatric Adverse Reactions to Anaplastic Lymphoma Kinase Inhibitors in Non-Small-Cell Lung Cancer: Analysis of Spontaneous Reports Submitted to the FDA Adverse Event Reporting System. Monia Sisi, et al. Target Oncol. 2022;17(1):43-51. PMC8783913, F2

Potential mechanism of ALK involvement in D2R internalization. Prolonged exposure to dopamine (DA) desensitizes dopamine D2 receptor (D2R) promoting recovery of firing dopaminergic neurons. D2R desensitization mechanism involves anaplastic lymphoma kinase (ALK) through its transactivation and association with D2R; in particular, phosphorylated ALK binds to phospholipase C (PLC) and promotes, in a downstream pathway mediated by protein kinase C (PKC), internalization of the D2R and subsequent lysosomal degradation. Blocking activation of ALK inhibits endocytosis of D2R and recovery of firing dopaminergic neurons. Olanzapine is an atypical antipsychotic agent, and its activity is achieved by the antagonism of multiple neuronal receptors, including D2R. DAG diacylglycerol
